Pathway figure: Regulation of proliferation, cell competition, and cellular growth by the Drosophila JAK-STAT pathway
Paper: Regulation of proliferation, cell competition, and cellular growth by the Drosophila JAK-STAT pathway. Tamara Zoranovic, et al. JAKSTAT. 2013 Jul 1;2(3):e25408. PMC3772117, F1
Candidate Drosophila melanogaster genes, from OCR of the figure and alias matching: dome, hop, Socs36E, Stat92E

Caption: Figure 1. The Drosophila JAK-STAT pathway. Three Unpaired (Upd) ligands here collectively referred to as Upd (orange) activate a dimeric receptor Domeless (Dome) (magenta). This results in activation of the JAK Hopscotch (Hop) (green), leading to tyrosine phosphorylation of Dome. The phosphorylated receptor/JAK complex phosphorylates STAT92E dimer (blue) on Y711, generating an active STAT92E dimer. A consensus TTCNNNGAA site is bound by the activated STAT92E dimer, leading altered gene expression. One of the best-characterized STAT92E target genes is Socs36E, encoding a negative regulator of JAK/receptor activity (pink). A second receptor Eye Transformer (ET) (also called Latran [Lat]), referred to as ET/Lat (red), forms heterodimers with Dome and inhibits JAK-STAT signaling. Brown circles represent phospho-tyrosine residues.
